# small nucleolar RNA SNORD46
KEGG ortholog K14889
Symbol: SNORD46, U46

Genes in model organisms:
  Homo sapiens (human): 124900220, 124900236, SNORD46
  Mus musculus (house mouse): Gm26330
  Rattus norvegicus (rat): Snord46
